Peptidoglycan biosynthesis in Sorangium cellulosum (strain So ce56) (Polyangium cellulosum (strain So ce56))

Class: Cell wall biogenesis

Member: Phospho-N-acetylmuramoyl-pentapeptide-transferase, gene mraY (sce1661), UniProt A9FI43, EC 2.7.8.13
  UDP-N-acetyl-alpha-D-muramoyl-L-alanyl-gamma-D-glutamyl-meso-2,6-diaminopimeloyl-D-alanyl-D-alanine + di-trans,octa-cis-undecaprenyl phosphate = di-trans,octa-cis-undecaprenyl diphospho-N-acetyl-alpha-D-muramoyl-L-alanyl-D-glutamyl-meso-2,6-diaminopimeloyl-D-alanyl-D-alanine + UMP [RHEA:28386]
  Cofactors: Mg(2+)
  Location: Cell inner membrane; Multi-pass membrane protein
  Evidence for the pathway: by sequence model
Member: UDP-N-acetylglucosamine 1-carboxyvinyltransferase, gene murA (sce9145), UniProt A9GD73, EC 2.5.1.7
  phosphoenolpyruvate + UDP-N-acetyl-alpha-D-glucosamine = UDP-N-acetyl-3-O-(1-carboxyvinyl)-alpha-D-glucosamine + phosphate [RHEA:18681]
  Location: Cytoplasm
  Evidence for the pathway: by sequence model
Member: UDP-N-acetylmuramate--L-alanine ligase, gene murC (sce1665), UniProt A9FI59, EC 6.3.2.8
  UDP-N-acetyl-alpha-D-muramate + L-alanine + ATP = UDP-N-acetyl-alpha-D-muramoyl-L-alanine + ADP + phosphate + H(+) [RHEA:23372]
  Location: Cytoplasm
  Evidence for the pathway: by sequence model
Member: UDP-N-acetylglucosamine--N-acetylmuramyl-(pentapeptide) pyrophosphoryl-undecaprenol N-acetylglucosamine transferase, gene murG (sce1664), UniProt A9FI55, EC 2.4.1.227
  di-trans,octa-cis-undecaprenyl diphospho-N-acetyl-alpha-D-muramoyl-L-alanyl-D-glutamyl-meso-2,6-diaminopimeloyl-D-alanyl-D-alanine + UDP-N-acetyl-alpha-D-glucosamine = di-trans,octa-cis-undecaprenyl diphospho-[N-acetyl-alpha-D-glucosaminyl-(1->4)]-N-acetyl-alpha-D-muramoyl-L-alanyl-D-glutamyl-meso-2,6-diaminopimeloyl-D-alanyl-D-alanine + UDP + H(+) [RHEA:31227]
  Location: Cell inner membrane; Peripheral membrane protein; Cytoplasmic side
  Evidence for the pathway: by sequence model
